# Quiflapon sodium (USAN)
KEGG drug D05671

Properties:
* Formula: C34H34ClN2O3S. Na
* Exact mass: 608.1876
* Mol weight: 609.1531

Efficacy:
* Antiasthmatic, Anti-inflammatory, Leukotriene synthesis inhibitor

Targets:
* ALOX5AP

Pathways of the targets:
* Fc epsilon RI signaling pathway (hsa04664)

Classification:
* Target-based classification of drugs > Not elsewhere classified > Organismal systems > Immune system > ALOX5AP

Comment:
* Suppressant (inflammatory bowel disease)

Cross-references:
* CAS: 147030-01-1
* PubChem: 47207332
* LigandBox: D05671
* NIKKAJI: J594.607G
